# SRBD1
Organism: Homo sapiens
Identifier: Q8N5C6
Protein name: S1 RNA-binding domain-containing protein 1

Regulation collected from pathway and interaction resources:
- AR (Androgen receptor) regulates transcription of SRBD1 [HTRIdb; PMID 20610535]
- E2F4 (Transcription factor E2F4) regulates transcription of SRBD1 [HTRIdb, JASPAR, PAZAR, DoRothEA confidence C; PMID 17531812]
- FOXP3 (Forkhead box protein P3) regulates transcription of SRBD1 [HTRIdb; PMID 20554955]

Intercellular roles and location: intracellular